IRAG1-AS1 (Homo sapiens): relations recorded in Comparative Toxicogenomics Database

IRAG1-AS1 is affected by aflatoxin B1 [PMID 27153756, 30157460]; benzo[a]pyrene [PMID 30157460]; propanal [PMID 26079696].